Protein–Protein Interactions Essentials: Key Concepts to Building and Analyzing Interactome Networks
Protein–Protein Interactions Essentials: Key Concepts to Building and Analyzing Interactome Networks. Javier De Las Rivas, et al. PLoS Comput Biol. 2010 Jun;6(6):e1000807. PMC2891586, Figure 3

Comparison between a known pathway (NOTCH signaling pathway, taken from the KEGG database, ID: hsa04330) and the corresponding interactome network build using the proteins that interact with human NOTCH proteins. The top panel (A) shows the pathway including nine proteins (green boxes) directly connected to NOTCH. In this pathway, the central element is the NOTCH receptor and the interaction of its intracellular domain (called NICD) with protein RBPJ. The bottom panel (B) shows the NOTCH PPI network (built with Cytoscape and APID2NET), including all interactors proven with at least two different experiments. The number of experiments is indicated next to each link (blue line). The PPI network provides complementry information to the KEGG pathway, revealing the particular links of each of the four NOTCH paralogous proteins (NOTCH1, 2, 3, and 4) present in the human proteome. The biomolecular elements included in both networks are quite similar and the information that can be deduced from them is complementary. This can be seen in the interaction between NOTCH and RBPJ that drives the central signaling of the pathway and it is present in both networks.

Automatic matches of the figure's words to Homo sapiens gene names (unchecked): DVL1, LFNG, DVL2, MFNG, RFNG, DVL3, NUMB, DTX1, NUMBL, DTX2, DTX3, DLL1, DLL3, DTX3L, DTX4, DLL4, HES1, HES5, PSENEN, RBPJL, PSEN1, NCSTN, PSEN2, JAG1, JAG2, ITCH, MAML1, EP300, SMAD4, NFKB1, GSK3B
